Reaction: Reduced thioredoxin + Prostamide H2 <-> Oxidized thioredoxin + Prostamide F2alpha (SABIO-RK)
MetaNetX Reaction: MNXR172925

Mus musculus: prostamide/prostaglandin F2alpha synthase (EC 1.11.1.20).
  - Reduced thioredoxin + Prostamide H2 => Oxidized thioredoxin + Prostamide F2alpha; rate law Michaelis-Menten; recombinant; pH 7, 24 °C; kcat/Km(Prostamide H2) 1.188e+04 M^-1 s^-1, Km(Prostamide H2) 7.6e-06 M, concentration(Reduced thioredoxin) 2e-06 M, concentration(Prostamide H2) 0 to 4e-05 M, kcat 0.09 s^-1, Vmax 4.167e-06 mol s^-1 g^-1
Sus scrofa: prostamide/prostaglandin F2alpha synthase (EC 1.11.1.20).
  - Prostamide H2 + Reduced thioredoxin => Oxidized thioredoxin + Prostamide F2alpha; rate law Michaelis-Menten; pH 7, 24 °C; Vmax 8.833e-07 mol s^-1 g^-1, concentration(Prostamide H2) 0 to 4e-05 M, Km(Prostamide H2) 1.4e-05 M, concentration(Reduced thioredoxin) 2e-06 M
Also curated for: Mus musculus EC 1.11.1.20 prostamide/prostaglandin F2alpha synthase (PMID 18006499); Sus scrofa EC 1.11.1.20 prostamide/prostaglandin F2alpha synthase (PMID 18006499).